Prrg4: innate immunity interactions
Curated in InnateDB. Organism: Mus musculus.

- Stat4 interacts with Prrg4 (transcriptional regulation; Prrg4 dna). chromatin immunoprecipitation array, CD4-positive helper T cell, PMID 19710469